Reaction catalysed:
- pentanamide + H2O = pentanoate + NH4(+)
Rhea reactions: pentanamide + H2O = pentanoate + NH4(+) (RHEA:10000)

This is EC 3.5.1.50, pentanamidase.
Other names: valeramidase
Class: Hydrolases (EC 3.-.-.-) > Acting on carbon-nitrogen bonds, other than peptide bonds (EC 3.5.-.-) > In linear amides (EC 3.5.1.-)
Comments:
- Also acts, more slowly, on other short-chain aliphatic amides.
- Different from EC 3.5.1.49.
